DNA polymerase II large subunit
KEGG ortholog K02322
Symbol: polC
EC: 2.7.7.7

Pathways:
- DNA replication (map03030)

Functional classification:
- KEGG Orthology (KO) > Brite Hierarchies > Protein families: genetic information processing > DNA replication proteins
- Enzymes > 2. Transferases > 2.7  Transferring phosphorus-containing groups > 2.7.7  Nucleotidyltransferases > 2.7.7.7  DNA-directed DNA polymerase
- DNA replication proteins > Prokaryotic type > DNA Replication Elongation Factors > Elongation factors (archaeal) > D-family DNA polymerases
- DNA polymerases [br01612.html] > DNA polymerases in prokaryotes, eukaryotes and viruses

Cross-references:
- COG: COG1933
- GO: 0003887

References:
- Ishino Y et al. A novel DNA polymerase family found in Archaea. J Bacteriol 180:2232-6 (1998) PMID:9555910
